A KEGG ortholog group

[Functional classification]
- KEGG Orthology (KO) > Brite Hierarchies > Viral protein families > Viral proteins
- Viral proteins > ssDNA viruses > Begomovirus

Name of this ortholog: Begomovirus protein V2
KEGG ortholog K27020
Symbol: V2

[References]
- Navot N et al. Tomato yellow leaf curl virus: a whitefly-transmitted geminivirus with a single genomic component. Virology 185:151-61 (1991) PMID:1926771
- Zrachya A et al. Suppressor of RNA silencing encoded by Tomato yellow leaf curl virus-Israel. Virology 358:159-65 (2007) PMID:16979684
